Organism: Homo sapiens

Regulation collected from pathway and interaction resources:
Binding partners, no direction known: ATXN1 [HPRD, SPIKE; PMID 16713569]; DCTN1 [HPRD, Wang; PMID 9722614]; DCTN2 [HINT, Wang; PMID 33961781, 35271311]; PBX2 [HPRD, SPIKE; PMID 14667819, 16713569]

Intercellular roles and location: intracellular

Target: DCTN3
Identifier: O75935
Protein name: Dynactin subunit 3